# Metalaxyl-M
KEGG compound C18626

Properties
Formula: C15H21NO4
Exact mass: 279.1471
Mol weight: 279.3315

Classification
Pesticides > Pesticides > Fungicides > Amide fungicides

Cross-references
CAS: 70630-17-0
PubChem: 124489300
ChEBI: 60607
